Organism: Mus musculus

Receptors in cell-cell communication lists:
- Itgav (Integrin alpha-V): listed by Cain 2020, CellTalkDB, ConnectomeDB2025, LIANA mouse consensus, OmniPath ligrecextra, Skelly 2018; PMID 19240116, 17620600, 24441829
- Itgb3 (Integrin beta-3): listed by Cain 2020, CellTalkDB, ConnectomeDB2025, LIANA mouse consensus, OmniPath ligrecextra, Skelly 2018; inferred from the human pair; PMID 17620600, 27956229, 24441829
- Pdgfrb (Platelet-derived growth factor receptor beta): listed by Baccin 2020, Cain 2020, CellTalkDB, LIANA mouse consensus, OmniPath ligrecextra, Skelly 2018; ecm ligand; curators' verdict: incorrect; PMID 21868707
- Itgb5 (Integrin beta-5): listed by CellTalkDB, ConnectomeDB2025, LIANA mouse consensus; PMID 17620600, 14697347, 24441829
- Itgb1 (Integrin beta-1): listed by CellTalkDB, ConnectomeDB2025; PMID 27092791, 34041925
- Itga8 (Integrin alpha-8): listed by ConnectomeDB2025; PMID 27092791
- Itgav+Itgb3: listed by Baccin 2020; ecm ligand; curators' verdict: correct; PMID 16988024
- Itgav+Itgb5: listed by Baccin 2020; ecm ligand; curators' verdict: correct; PMID 16988024

Ligand: Mfge8
Protein name: Lactadherin